Text mining of the figure suggests these Homo sapiens genes: NELL1, NXPH4, SOX3, N4BP2L1, FCN2, TAPT1, LMO1, AMBP, SOX14, INTS7, FUS, PNMT, TMEM161A, SCTR, KLHL24, MDFIC, BAAT, ZNF444, ACSM3, ATXN3, CAPRIN1, GPSM3, THBS1, MMD, TSG101, STK11, CTF1, MED17, SHC3, GPATCH2, EHD4, APOA1, PCK1, RPL38, BTF3, SEC61A1, GPD1, APOA4, TMED2, RSRC1, CCDC121

Caption: Co-expression network constructed for the signature genes. The signaling pathways enriched for the signature genes were merged into the network and the genes within the same circle were enriched in the same signaling pathway. AMPK, AMP-activated protein kinase; PI3K, phosphoinositide 3-kinase; PPAR, peroxisome proliferator-activated receptor.
Paper: Construction of a prognostic prediction system for pancreatic ductal adenocarcinoma to investigate the key prognostic genes. Bingli Zheng, et al. Mol Med Rep. 2018 Jan;17(1):216-224. PMC5780129, Figure 7
Pathway figure: Co-expression network constructed for the signature genes
